# Akt-Arrb2-Ppp2ca-Ppp2r2a complex

Organism: Mus musculus
Source: CORUM
Cell line: striatal extracts
Purification: coimmunoprecipitation; pull down
Reference: PMID 16051150

Since the authors did not specify protein phosphatase 2A regulatory subunit B, we used isoform Ppp2r2a.

Subunits (4):
- Ppp2ca (protein phosphatase 2 (formerly 2A), catalytic subunit, alpha isoform): Serine/threonine-protein phosphatase 2A catalytic subunit alpha isoform
- Arrb2 (arrestin, beta 2): Beta-arrestin-2
- Akt1 (Akt serine/threonine kinase 1): RAC-alpha serine/threonine-protein kinase
- Ppp2r2a (protein phosphatase 2, regulatory subunit B, alpha): Serine/threonine-protein phosphatase 2A 55 kDa regulatory subunit B alpha isoform

Functions: protein kinase B signaling; G-protein coupled receptor signaling pathway
